Protein: Prkci (protein kinase C, iota)
Species: Rattus norvegicus
Database: PhosphoSitePlus regulatory sites
Protein type: Cell adhesion; Cell development/differentiation; EC 2.7.11.13; KINASE; Kinase, protein; Motility/polarity/chemotaxis; Oncoprotein; Protein kinase, AGC; Protein kinase, Ser/Thr (non-receptor); Tumor suppressor
UniProt: F1M7Y5

Modified sites with a known effect (2):
- Y265 phosphorylation: RVIGRGSyAKVLLVR | domain Pkinase | function: intracellular localization | protein binding: KPNB1 (induced) | PMID 11891849
- Y334 phosphorylation: RLFFVIEyVNGGDLM | domain Pkinase | function: activity, induced | PMID 11713277
